EC 2.7.7.6: DNA-directed RNA polymerase (part 2 of 4)

Reaction catalysed:
- RNA(n) + a ribonucleoside 5'-triphosphate = RNA(n+1) + diphosphate
Other names: DNA-dependent RNA polymerase; RNA nucleotidyltransferase (DNA-directed); RNA polymerase I; RNA polymerase II; RNA polymerase III
Comments:
- Catalyzes DNA-template-directed extension of the 3'-end of an RNA strand by one nucleotide at a time.
- Can initiate a chain de novo.
- In eukaryotes three forms of the enzyme have been distinguished on the basis of sensitivity of alpha-amanitin, and the type of RNA synthesized.
- See also EC 2.7.7.19 and EC 2.7.7.48.
Class: Transferases (EC 2.-.-.-) > Transferring phosphorus-containing groups (EC 2.7.-.-) > Nucleotidyltransferases (EC 2.7.7.-)
Rhea reactions: RNA(n) + a ribonucleoside 5'-triphosphate = RNA(n+1) + diphosphate (RHEA:21248)
Cofactors recorded on its proteins: Zn(2+) (1116), Mg(2+) (870), [3Fe-4S] cluster (16), Mn(2+) (1), a divalent metal cation (1)

- Coxiella burnetii (strain RSA 493 / Nine Mile phase I): rpoA (Q83EQ2), rpoB (P0C8S4), rpoC (Q83ET0), rpoZ (Q83EL6)
- Cricetulus griseus (Chinese hamster) (Cricetulus barabensis griseus): POLR2A (P11414)
- Crithopsis delileana (Delile's crithopsis) (Elymus delileanus): rpoA (P92225)
- Crocosphaera subtropica (strain ATCC 51142 / BH68) (Cyanothece sp. (strain ATCC 51142)): rpoC1 (B1WP07), rpoC2 (B1WZT6)
- Cronobacter sakazakii (strain ATCC BAA-894) (Enterobacter sakazakii): rpoA (A7MPF8), rpoB (A7MQQ9), rpoC (A7MQQ8), rpoZ (A7MQB3)
- Crucihimalaya wallichii (Rock-cress) (Arabidopsis campestris): rpoA (A4QKW3), rpoB (A4QKS3), rpoC1 (A4QKS2), rpoC2 (A4QKS1)
- Cryptomeria japonica (Japanese cedar) (Cupressus japonica): rpoC1 (B1VKH4), rpoC2 (B1VKH5)
- Cucumis sativus (Cucumber): rpoA (Q4VZK3), rpoB (Q4VZP1), rpoC1 (Q4VZP2), rpoC2 (Q4VZP3)
- Cupriavidus metallidurans (strain ATCC 43123 / DSM 2839 / NBRC 102507 / CH34) (Ralstonia metallidurans): rpoA (Q1LI63), rpoB (Q1LI20), rpoC (Q1LI21), rpoZ (Q1LQ33)
- Cupriavidus necator (strain ATCC 17699 / DSM 428 / KCTC 22496 / NCIMB 10442 / H16 / Stanier 337) (Ralstonia eutropha): rpoA (Q0K645), rpoB (Q0K606), rpoC (Q0K607), rpoZ (Q0KD22)
- Cupriavidus pinatubonensis (strain JMP 134 / LMG 1197) (Cupriavidus necator (strain JMP 134)): rpoA (Q46WG9), rpoB (Q46WD4), rpoC (Q46WD5), rpoZ (Q46YE9)
- Cupriavidus taiwanensis (strain DSM 17343 / BCRC 17206 / CCUG 44338 / CIP 107171 / LMG 19424 / R1) (Ralstonia taiwanensis (strain LMG 19424)): rpoA (B3R7E3), rpoB (B3R7T6), rpoC (B3R7T5), rpoZ (B3R3N5)
- Cuscuta exaltata (Tall dodder): rpoA (A8W3F3), rpoB (A8W3B6), rpoC1 (A8W3B5), rpoC2 (A8W3B4)
- Cuscuta japonica (Japanese dodder): rpoA (Q49CA2)
- Cuscuta reflexa (Southern Asian dodder): rpoA (Q8SKY1), rpoB (A7M958), rpoC1 (A7M957), rpoC2 (A7M956)
- Cutibacterium acnes (strain DSM 16379 / KPA171202) (Propionibacterium acnes): rpoA (Q6A6R1), rpoB (Q6A6K6), rpoC (Q6A6K7), rpoZ (Q6A8H5)
- Cyanidioschyzon merolae (strain NIES-3377 / 10D) (Unicellular red alga): rpoA (Q85FU3), rpoB (Q85FR7), rpoC (Q85FR6), rpoZ (Q85G45)
- Cyanidium caldarium (Red alga): rpoA (Q9TLV2), rpoB (Q9TM35), rpoC1 (O19897), rpoC2 (Q9TM34), rpoZ (O19907)
- Cyanophora paradoxa: rpoA (P48118), rpoB (P48119), rpoC1 (P42080), rpoC2 (P48120)
- Cyanothece sp. (strain PCC 7425 / ATCC 29141): rpoC1 (B8HTV9), rpoZ (B8HNJ0)
- Cycas taitungensis (Prince sago) (Cycas taiwaniana): rpoA (A6H5L3), rpoB (A6H5F9), rpoC1 (A6H5F8), rpoC2 (A6H5F7)
- Cytophaga hutchinsonii (strain ATCC 33406 / DSM 1761 / CIP 103989 / NBRC 15051 / NCIMB 9469 / D465): rpoA (Q11QD8), rpoB (Q11QA5), rpoC (Q11QA6)
- Danio rerio (Zebrafish) (Brachydanio rerio): polr1b (B8JKD7)
- Daucus carota (Wild carrot): rpoA (Q0G9T0), rpoB (Q0G9X0), rpoC1 (Q0G9X1), rpoC2 (Q0G9X2)
- Debaryomyces hansenii (strain ATCC 36239 / CBS 767 / BCRC 21394 / JCM 1990 / NBRC 0083 / IGC 2968) (Yeast) (Torulaspora hansenii): RPC1 (Q6BI69)
- Dechloromonas aromatica (strain RCB): rpoA (Q47J77), rpoB (Q47JB0), rpoC (Q47JA9), rpoZ (Q479A9)
- Dehalococcoides mccartyi (strain ATCC BAA-2100 / JCM 16839 / KCTC 5957 / BAV1): rpoB (A5FRK5), rpoC (A5FRK6)
- Dehalococcoides mccartyi (strain ATCC BAA-2266 / KCTC 15142 / 195) (Dehalococcoides ethenogenes (strain 195)): rpoA (Q3Z953), rpoB (Q3Z8V4), rpoC (Q3Z8V3)
- Dehalococcoides mccartyi (strain CBDB1): rpoA (Q3ZZP6), rpoB (Q3ZX01), rpoC (Q3ZX00)
- Deinococcus deserti (strain DSM 17065 / CIP 109153 / LMG 22923 / VCD115): rpoZ (C1CZ29)
- Deinococcus geothermalis (strain DSM 11300 / CIP 105573 / AG-3a): rpoA (Q1IX99), rpoB (Q1J0P6), rpoC (Q1J0P7), rpoZ (Q1J1S9)
- Deinococcus radiodurans (strain ATCC 13939 / DSM 20539 / JCM 16871 / CCUG 27074 / LMG 4051 / NBRC 15346 / NCIMB 9279 / VKM B-1422 / R1): rpoA (Q9RSJ6), rpoB (Q9RVV9), rpoC (Q9RVW0), rpoZ (Q9RRJ6)
- Delftia acidovorans (strain DSM 14801 / SPH-1): rpoA (A9BRX5), rpoB (A9BR98), rpoC (A9BR99), rpoZ (A9BTA2)
- Desulfatibacillum aliphaticivorans: rpoB (B8FEU1), rpoZ (B8F9J5)
- Desulfitobacterium hafniense (strain DSM 10664 / DCB-2): rpoA (B8G1Z4), rpoB (B8G1V8), rpoZ (B8FSC1)
- Desulfitobacterium hafniense (strain Y51): rpoA (Q250K4), rpoB (Q250P0), rpoC (Q250N9), rpoZ (Q24TX5)
- Desulforamulus reducens (strain ATCC BAA-1160 / DSM 100696 / MI-1) (Desulfotomaculum reducens): rpoA (A4J139), rpoB (A4J103), rpoC (A4J104)
- Desulforapulum autotrophicum (strain ATCC 43914 / DSM 3382 / VKM B-1955 / HRM2) (Desulfobacterium autotrophicum): rpoA (C0Q9U7), rpoB (C0Q9X9), rpoZ (C0QKM9)
- Desulforudis audaxviator (strain MP104C): rpoA (B1I1B3), rpoC (B1I1M9)
- Desulfosudis oleivorans (strain DSM 6200 / JCM 39069 / Hxd3) (Desulfococcus oleovorans): rpoA (A8ZV82), rpoB (A8ZV51), rpoC (A8ZV52)
- Desulfotalea psychrophila (strain LSv54 / DSM 12343): rpoA (Q6AP43), rpoB (Q6AP78), rpoC (Q6AP77)
- Desulfovibrio desulfuricans (strain ATCC 27774 / DSM 6949 / MB): rpoA (B8IYL7), rpoB (B8J1A8), rpoZ (B8J412)
- Dichelobacter nodosus (strain VCS1703A): rpoA (A5EX94), rpoB (A5EX70), rpoC (A5EX69), rpoZ (A5EXW8)
- Dictyoglomus thermophilum (strain ATCC 35947 / DSM 3960 / H-6-12): rpoZ (B5YF48)
- Dictyoglomus turgidum (strain DSM 6724 / Z-1310): rpoZ (B8E0X9)
- Dictyostelium discoideum (Social amoeba): polr1a (Q86H36), polr1b (Q54BM1), polr2a (P35084), polr2b (Q54J75), polr3a (Q86AQ5), polr3b (Q54IZ9)
- Dinoroseobacter shibae (strain DSM 16493 / NCIMB 14021 / DFL 12): rpoB (A8LM40), rpoC (A8LM41), rpoZ (A8LLD2)
- Dioscorea elephantipes (Elephant's foot yam) (Testudinaria elephantipes): rpoA (A6MMN9), rpoB (A6MMJ9), rpoC1 (A6MMJ8), rpoC2 (A6MMJ7)
- Draba nemorosa (Woodland whitlowgrass): rpoA (A4QL51), rpoB (A4QL11), rpoC1 (A4QL10), rpoC2 (A4QL09)
- Drimys granadensis: rpoA (Q06GW5), rpoB (Q06H05), rpoC1 (Q06H06), rpoC2 (Q06H07)
- Drosophila melanogaster (Fruit fly): PolR1A (P91875), Polr1B (P20028), Polr2A (P04052), Polr2B (P08266), Polr3B (P25167)
- Ectopseudomonas mendocina (strain ymp) (Pseudomonas mendocina): rpoA (A4XZ65), rpoB (A4XZ97), rpoC (A4XZ96), rpoZ (A4Y0M0)
- Ectromelia virus (strain Moscow) (ECTV) (Mousepox virus): RPO132 (Q8JL90)
- Edwardsiella ictaluri (strain 93-146): rpoB (C5BHE3), rpoZ (C5B9B3)
- Ehrlichia canis (strain Jake): rpoA (Q3YRN2), rpoB (Q3YST5), rpoC (Q3YST4), rpoZ (Q3YSH8)
- Ehrlichia chaffeensis (strain ATCC CRL-10679 / Arkansas): rpoA (Q2GH33), rpoB (Q8KWX2), rpoC (Q2GFP4), rpoZ (Q2GG39)
- Ehrlichia ruminantium (strain Gardel): rpoA (Q5FFS1), rpoB (Q5FFD9), rpoC (Q5FFD8), rpoZ (Q5FHG7)
- Ehrlichia ruminantium (strain Welgevonden): rpoA (Q5HAU5), rpoB (Q5HC05), rpoC (Q5HC04), rpoZ (Q5HBN0)
- Ehrlichia sennetsu (Neorickettsia sennetsu): rpoB (Q93MK9)
- Ehrlichia sennetsu (strain ATCC VR-367 / Miyayama) (Neorickettsia sennetsu): rpoA (Q2GEB6), rpoB (Q2GD90), rpoC (Q2GD91), rpoZ (Q2GF15)
- Eimeria tenella (Coccidian parasite): rpoB (Q7YN57)
- Elusimicrobium minutum (strain Pei191): rpoC (B2KEN0)
- Elymus californicus (California bottlebrush grass) (Hystrix californica): rpoA (Q8MAI9)
- Elymus canadensis (Canada wild rye): rpoA (Q7H6I5)
- Elymus festucoides (Bunch-grass) (Festucopsis festucoides): rpoA (P93968)
- Elymus hystrix (Eastern bottlebrush grass) (Hystrix patula): rpoA (Q8MAI8)
- Emiliania huxleyi (Coccolithophore) (Pontosphaera huxleyi): rpoA (Q4G347), rpoB (Q4G3A7), rpoC1 (Q4G3A6), rpoC2 (Q4G3A5)
- Encephalitozoon cuniculi (strain GB-M1) (Microsporidian parasite): RPB1 (Q8SSC4), RPB2 (Q8SR75)
- Endomicrobium trichonymphae: rpoC (B1GZ76)
- Enterobacter sp. (strain 638): rpoA (A4WFA3), rpoB (A4W5A7), rpoC (A4W5A8), rpoZ (A4W500)
- Enterobacteria phage K11 (Bacteriophage K11): 1 (P18147)
- Enterobacteria phage N4 (Bacteriophage N4): 50 (Q859P9)
- Enterobacteria phage SP6 (Bacteriophage SP6): P06221
- Enterobacteria phage T3 (Bacteriophage T3): 1 (P07659)
- Enterococcus faecalis (strain ATCC 700802 / V583): rpoA (Q839D9), rpoB (Q82Z40), rpoC (Q82Z41), rpoY (Q82ZX4), rpoZ (Q82ZD6)
- Enterococcus faecium (Streptococcus faecium): rpoB (Q8GCR6), rpoB (Q8GCR4), rpoB (Q8GCR5), rpoB (Q8GCR3)
- Eremopyrum distans (Distant wheatgrass) (Agropyron distans): rpoA (P93974)
- Eremothecium gossypii (strain ATCC 10895 / CBS 109.51 / FGSC 9923 / NRRL Y-1056) (Yeast) (Ashbya gossypii): RPA2 (Q75DS1), RPB1 (Q75A34), RPB2 (Q753Q4)
- Erwinia tasmaniensis (strain DSM 17950 / CFBP 7177 / CIP 109463 / NCPPB 4357 / Et1/99): rpoB (B2VG96), rpoC (B2VG97), rpoZ (B2VL59)
- Erythrobacter litoralis (strain HTCC2594): rpoA (Q2N9D7), rpoB (Q2N5Q7), rpoC (Q2N5Q5), rpoZ (Q2N7Q3)
- Escherichia coli (strain 55989 / EAEC): rpoB (B7LA80), rpoZ (B7L773)
- Escherichia coli (strain ATCC 8739 / DSM 1576 / NBRC 3972 / NCIMB 8545 / WDCM 00012 / Crooks): rpoB (B1IUR0), rpoC (B1IUQ9), rpoZ (B1IYV1)
- Escherichia coli (strain K12 / DH10B): rpoB (B1XBY9), rpoC (B1XBZ0), rpoZ (B1X982)
- Escherichia coli (strain K12 / MC4100 / BW2952): rpoB (C5A0S7), rpoZ (C4ZXP1)
- Escherichia coli (strain K12): rpoA (P0A7Z4), rpoB (P0A8V2), rpoC (P0A8T7), rpoZ (P0A800)
- Escherichia coli (strain SE11): rpoB (B6I5J7), rpoZ (B6I3M8)
- Escherichia coli (strain SMS-3-5 / SECEC): rpoB (B1LNT9), rpoC (B1LNU0), rpoZ (B1LK86)
- Escherichia coli (strain UTI89 / UPEC): rpoA (Q1R637), rpoB (Q1R5V3), rpoC (Q1R5V4), rpoZ (Q1R4U2)
- Escherichia coli O127:H6 (strain E2348/69 / EPEC): rpoB (B7UPE2), rpoZ (B7UM71)
- Escherichia coli O139:H28 (strain E24377A / ETEC): rpoA (A7ZSI4), rpoB (A7ZUK1), rpoC (A7ZUK2), rpoZ (A7ZTK1)
- Escherichia coli O157:H7: rpoA (P0A7Z6), rpoB (P0A8V4), rpoC (P0A8T8), rpoZ (P0A802)
- Escherichia coli O157:H7 (strain EC4115 / EHEC): rpoB (B5Z083), rpoZ (B5YWE9)
- Escherichia coli O17:K52:H18 (strain UMN026 / ExPEC): rpoB (B7NFS7), rpoZ (B7NEV3)
- Escherichia coli O1:K1 / APEC: rpoA (A1AGI6), rpoB (A1AIF9), rpoC (A1AIG0), rpoZ (A1AHI0)
- Escherichia coli O45:K1 (strain S88 / ExPEC): rpoB (B7MIX3), rpoZ (B7MFL0)
- Escherichia coli O6:H1 (strain CFT073 / ATCC 700928 / UPEC): rpoA (P0A7Z5), rpoB (P0A8V3), rpoC (Q8FB83), rpoZ (P0A801)
- Escherichia coli O6:K15:H31 (strain 536 / UPEC): rpoA (Q0TCG6), rpoB (Q0TA78), rpoC (Q0TA77), rpoZ (Q0TBG0)
- Escherichia coli O7:K1 (strain IAI39 / ExPEC): rpoB (B7NRR5), rpoZ (B7NQ13)
- Escherichia coli O8 (strain IAI1): rpoB (B7M734), rpoZ (B7M4D4)
- Escherichia coli O81 (strain ED1a): rpoB (B7MRB3), rpoZ (B7N2X2)
- Escherichia coli O9:H4 (strain HS): rpoA (A8A5A0), rpoB (A8A786), rpoC (A8A787), rpoZ (A8A6B1)
- Escherichia fergusonii (strain ATCC 35469 / DSM 13698 / CCUG 18766 / IAM 14443 / JCM 21226 / LMG 7866 / NBRC 102419 / NCTC 12128 / CDC 0568-73): rpoB (B7LUL5), rpoZ (B7LVL1)
- Escherichia phage T7 (Bacteriophage T7): 1 (P00573)
- Eucalyptus globulus subsp. globulus (Tasmanian blue gum): rpoA (Q49KW6), rpoB (Q49L06), rpoC1 (Q49L07), rpoC2 (Q49L08)
- Euglena gracilis: rpoA (P48337), rpoB (P23579), rpoC1 (P23580), rpoC2 (P23581)
- Euglena granulata: rpoA (Q8SL92)
- Euglena longa (Euglenophycean alga) (Astasia longa): rpoA (P34778), rpoB (P27059), rpoC1 (P58131), rpoC2 (P58132)
- Euglena myxocylindracea: rpoA (Q8SL90)
- Euglena stellata: rpoA (Q8SL88)
- Euglena viridis (Cercaria viridis): rpoA (Q8SL86)
- Euglenaria anabaena (Microalga) (Euglena anabaena): rpoA (Q8SL94)
- Euplotoides octocarinatus (Freshwater ciliate) (Euplotes octocarinatus): RPA1 (P28363), RPA2 (P28365), RPB1 (P28364)
- Exiguobacterium artemiae (strain DSM 17290 / CCUG 55495 / CIP 109462 / JCM 13490 / 255-15) (Exiguobacterium sibiricum): rpoC (B1YGU3), rpoZ (B1YIQ5)
- Exiguobacterium sp. (strain ATCC BAA-1283 / AT1b): rpoB (C4KZQ4), rpoZ (C4L5X2)
- Fagopyrum esculentum subsp. ancestrale (Wild buckwheat): rpoC1 (B2XWP0), rpoC2 (B2XWN9)
- Fervidobacterium nodosum (strain ATCC 35602 / DSM 5306 / Rt17-B1): rpoA (A7HM24), rpoB (A7HNY2), rpoC (A7HNY1)
- Festucopsis serpentini: rpoA (P93956)
- Finegoldia magna (strain ATCC 29328 / DSM 20472 / WAL 2508) (Peptostreptococcus magnus): rpoC (B0S2E5), rpoZ (B0S136)
- Fischerella muscicola: rpoC1 (P42074)
- Flavobacterium johnsoniae (strain ATCC 17061 / DSM 2064 / JCM 8514 / BCRC 14874 / CCUG 350202 / NBRC 14942 / NCIMB 11054 / UW101) (Cytophaga johnsonae): rpoB (A5FIJ3), rpoC (A5FIJ4)
- Flavobacterium psychrophilum (strain ATCC 49511 / DSM 21280 / CIP 103535 / JIP02/86): rpoA (A6GZ73), rpoB (A6GYU0), rpoC (A6GYT9)
- Fowlpox virus (strain NVSL) (FPV): RPO7 (Q9J5A4), RPO132 (Q9J544), OPG105 (Q9J593), RPO18 (P21967), RPO19 (Q05569), OPG103 (Q85280), RPO35 (Q9J540), RPO30 (Q9J5C0)
- Francisella philomiragia subsp. philomiragia (strain ATCC 25017 / CCUG 19701 / FSC 153 / O#319-036): rpoB (B0TX10), rpoC (B0TX11), rpoZ (B0TZ05)
- Francisella tularensis subsp. holarctica (strain FTNF002-00 / FTA): rpoA1 (A7N9U9), rpoA2 (A7NAX2), rpoB (A7NEC0), rpoZ (A7NDN9)
- Francisella tularensis subsp. holarctica (strain LVS): rpoA1 (Q2A5E5), rpoA2 (Q2A4H7), rpoB (Q2A1M7), rpoC (Q2A1M8), rpoZ (Q2A273)
- Francisella tularensis subsp. holarctica (strain OSU18): rpoA1 (Q0BNQ3), rpoA2 (Q0BMV6), rpoB (Q0BKC5), rpoC (Q0BKC6), rpoZ (Q0BKU5)
- Francisella tularensis subsp. mediasiatica (strain FSC147): rpoB (B2SFD6), rpoC (B2SFD7), rpoZ (B2SDK3)
- Francisella tularensis subsp. novicida (strain ATCC 15482 / CCUG 33449 / U112): rpoA1 (A0Q4K8), rpoA2 (A0Q7R6), rpoB (A0Q867), rpoC (A0Q866), rpoZ (A0Q5J3)
- Francisella tularensis subsp. tularensis (strain FSC 198): rpoA1 (Q14J95), rpoA2 (Q14GG5), rpoB (Q14JT5), rpoC (Q14JT4), rpoZ (Q14IC5)
- Francisella tularensis subsp. tularensis (strain SCHU S4 / Schu 4): rpoA1 (Q5NHU3), rpoA2 (Q5NF12), rpoB (Q5NID2), rpoC (Q5NID1), rpoZ (Q5NGX3)
- Francisella tularensis subsp. tularensis (strain WY96-3418): rpoA1 (A4IZQ9), rpoA2 (A4IWR6), rpoB (A4IW99), rpoC (A4IWA0), rpoZ (A4IZA2)
- Frankia alni (strain DSM 45986 / CECT 9034 / ACN14a): rpoA (Q0RRP3), rpoB (Q0RRT0), rpoC (Q0RRS9), rpoZ (Q0RF85)
- Frankia casuarinae (strain DSM 45818 / CECT 9043 / HFP020203 / CcI3): rpoA (Q2JFE8), rpoB (Q2JFI5), rpoC (Q2JFI4), rpoZ (Q2J841)
- Frog virus 3 (isolate Goorha) (FV-3): FV3-008R (Q6GZW7), FV3-062L (Q6GZR3)
- Fusobacterium nucleatum subsp. nucleatum (strain ATCC 25586 / DSM 15643 / BCRC 10681 / CIP 101130 / JCM 8532 / KCTC 2640 / LMG 13131 / VPI 4355): rpoA (Q8RE44), rpoB (Q8RHI6), rpoC (Q8RHI7)
- Galdieria sulphuraria (Red alga): rpoC2 (P35018)
- Gallus gallus (Chicken): POLR3A (Q5ZL98)
- Gelasinospora sp. (strain G114): O03685
- Geobacillus kaustophilus (strain HTA426): rpoA (Q5L3R2), rpoB (Q5L405), rpoC (Q5L404), rpoY (Q5L141), rpoZ (Q5L0S7)
- Geobacillus sp. (strain WCH70): rpoY (C5D830), rpoZ (C5D8R2)
- Geobacillus stearothermophilus (strain DSM 13240 / CIP 106956 / 10): rpoY (A0A0K2H5X8)
- Geobacillus thermodenitrificans (strain NG80-2): rpoA (A4IJL4), rpoB (A4IJI1), rpoC (A4IJI2), rpoY (A4ILU2)
- Geobacter metallireducens (strain ATCC 53774 / DSM 7210 / GS-15): rpoA (Q39XX9), rpoB (Q39Y13), rpoC (Q39Y12), rpoZ (Q39T73)
- Geobacter sp. (strain M21): rpoB (C6E4R4), rpoC (C6E4R3), rpoZ (C6E2G6)
- Geobacter sulfurreducens (strain ATCC 51573 / DSM 12127 / PCA): rpoA (Q749B3), rpoB (Q748Y6), rpoZ (Q74AW2)
- Geotalea daltonii (strain DSM 22248 / JCM 15807 / FRC-32) (Geobacter daltonii): rpoB (B9M6V2), rpoC (B9M6V1), rpoZ (B9M902)
- Geotalea uraniireducens (strain Rf4) (Geobacter uraniireducens): rpoB (A5GAY1), rpoC (A5GAY2), rpoZ (A5G6A4)
- Giardia intestinalis (Giardia lamblia): RPOA3 (P25202)
- Gillisella ampelina (strain ATCC BAA-846 / DSM 112012 / S4) (Agrobacterium vitis): rpoA (B9JVR1), rpoB (B9JVM8), rpoZ (B9JUN3)
- Glaesserella parasuis serovar 5 (strain SH0165) (Haemophilus parasuis): rpoB (B8F741), rpoZ (B8F5Q2)
- Gloeobacter violaceus (strain ATCC 29082 / PCC 7421): rpoA (Q7NFF5), rpoB (Q7NIA0), rpoC1 (Q7NDF8), rpoC2 (Q7NDF7), rpoZ (Q7NK60)
- Gloeothece citriformis (strain PCC 7424) (Cyanothece sp. (strain PCC 7424)): rpoC1 (B7KK78), rpoZ (B7KF62)
- Gluconacetobacter diazotrophicus (strain ATCC 49037 / DSM 5601 / CCUG 37298 / CIP 103539 / LMG 7603 / PAl5): rpoA (A9H3I9), rpoC (A9H3S0), rpoZ (A9HKY5)
- Gluconobacter oxydans (strain 621H) (Gluconobacter suboxydans): rpoA (Q5FU07), rpoB (Q5FTX7), rpoC (Q5FTX8)
- Glycine max (Soybean) (Glycine hispida): rpoA (Q2PMQ3), rpoB (Q8HVY5), rpoC1 (Q8HVY4), rpoC2 (Q8HVY3)
- Gnetum parvifolium (Small-leaved jointfir) (Gnetum scandens var. parvifolium): rpoB (A6BM50), rpoC1 (A6BM51)
- Gossypium barbadense (Sea Island cotton) (Hibiscus barbadensis): rpoA (A0ZZ67), rpoB (A0ZZ27), rpoC1 (A0ZZ26), rpoC2 (A0ZZ25)
- Gossypium hirsutum (Upland cotton) (Gossypium mexicanum): rpoA (Q2L938), rpoB (Q2L8Z9), rpoC1 (Q2L8Z4), rpoC2 (Q2L8Z5)
- Gracilaria tenuistipitata var. liui (Red alga): rpoA (Q6B8X4), rpoB (Q6B8R8), rpoC1 (Q6B8R7), rpoC2 (Q6B8R6), rpoZ (Q6B8L8)
- Granulibacter bethesdensis (strain ATCC BAA-1260 / CGDNIH1): rpoA (Q0BUM6), rpoB (Q0BUQ6), rpoC (Q0BUQ5)
- Guillardia theta (Cryptophyte) (Cryptomonas phi): rpoA (O46914), rpoB (O78485), rpoC1 (O78484), rpoC2 (O78483), rpoZ (O78442)
- Guizotia abyssinica (Niger) (Ramtilla): rpoC1 (B2LMI1), rpoC2 (B2LMI2)
- Haemophilus ducreyi (strain 35000HP / ATCC 700724): rpoA (Q7VKF8), rpoB (Q7VKL7), rpoC (Q7VKL8), rpoZ (Q7VKI2)
- Haemophilus influenzae (strain 86-028NP): rpoA (Q4QM97), rpoB (Q4QN33), rpoC (Q4QN34), rpoZ (Q4QJK4)
- Haemophilus influenzae (strain ATCC 51907 / DSM 11121 / KW20 / Rd): rpoA (P43737), rpoB (P43738), rpoC (P43739), rpoZ (P43740)
- Haemophilus influenzae (strain PittEE): rpoA (A5UDS2), rpoB (A5U9X8), rpoC (A5U9X9), rpoZ (A5UBD9)
- Haemophilus influenzae (strain PittGG): rpoA (A5UHV5), rpoB (A5UH20), rpoC (A5UH19), rpoZ (A5UFH3)
- Hahella chejuensis (strain KCTC 2396): rpoA (Q2S937), rpoB (Q2S905), rpoC (Q2S906), rpoZ (Q2S8R3)
- Halalkalibacterium halodurans (strain ATCC BAA-125 / DSM 18197 / FERM 7344 / JCM 9153 / C-125) (Bacillus halodurans): rpoA (O50634), rpoB (Q9Z9M2), rpoC (Q9Z9M1), rpoY (Q9K9I6), rpoZ (Q9K9Y3)
- Haloarcula marismortui (strain ATCC 43049 / DSM 3752 / JCM 8966 / VKM B-1809) (Halobacterium marismortui): rpo10 (P29199), rpo11 (Q5V2C7), rpo12 (Q5V1M2), rpo1C (Q5UZR5), rpo3 (Q00813), rpo6 (P29200)
- Halobacterium salinarum (strain ATCC 29341 / DSM 671 / R1): rpo10 (B0R4Y6), rpo11 (B0R4B1), rpo12 (B0R2Y0), rpo1C (B0R8D3), rpo1N (B0R8D4), rpo2C (B0R8D5), rpo2N (B0R8D6), rpo3 (B0R4Y2), rpo5 (B0R8D7), rpo6 (B0R4Y7)
- Halobacterium salinarum (strain ATCC 700922 / JCM 11081 / NRC-1) (Halobacterium halobium): rpo10 (Q9HQJ1), rpo11 (Q9HR53), rpo12 (Q9HSG9), rpo1C (P0CX07), rpo1N (P0CX02), rpo2C (P0CX03), rpo2N (P0CX04), rpo3 (Q9HQJ4), rpo5 (P0CX06), rpo6 (Q9HQJ0)
- Halococcus morrhuae (Micrococcus morrhuae): rpo1C (P15353), rpo1N (P15349)
- Haloquadratum walsbyi (strain DSM 16790 / HBSQ001): rpo10 (Q18G60), rpo11 (Q18JI2), rpo12 (Q18KN3)
- Halorhodospira halophila (strain DSM 244 / SL1) (Ectothiorhodospira halophila (strain DSM 244 / SL1)): rpoA (A1WV97), rpoB (A1WVC9), rpoC (A1WVC8), rpoZ (A1WVN4)
- Halorubrum lacusprofundi (strain ATCC 49239 / DSM 5036 / JCM 8891 / ACAM 34): rpo10 (B9LPW4), rpo11 (B9LTT8), rpo12 (B9LTN3), rpo6 (B9LPW5)
- Hamiltonella defensa subsp. Acyrthosiphon pisum (strain 5AT): rpoB (C4K4F1), rpoZ (C4K473)
- Helianthus annuus (Common sunflower): rpoA (Q1KXS7), rpoB (Q1KXX2), rpoC1 (Q1KXX1), rpoC2 (Q1KXX0)
- Helicobacter acinonychis (strain Sheeba): rpoA (Q17ZB4), rpoBC (Q17VN6), rpoZ (Q17Y32)
- Helicobacter hepaticus (strain ATCC 51449 / 3B1): rpoA (Q7VGB9), rpoBC (Q7VJ82), rpoZ (Q7VHY0)
- Helicobacter pylori (strain ATCC 700392 / 26695) (Campylobacter pylori): rpoA (P56001), rpoBC (O25806), rpoZ (P60325)
- Helicobacter pylori (strain HPAG1): rpoA (Q1CRW7), rpoBC (Q1CS68), rpoZ (Q1CT94)
- Helicobacter pylori (strain J99 / ATCC 700824) (Campylobacter pylori J99): rpoA (Q9ZJT5), rpoBC (Q9ZK23), rpoZ (P60326)
- Helicobacter pylori (strain P12): rpoZ (B6JM09)
- Helicobacter pylori (strain Shi470): rpoBC (B2UUV9), rpoZ (B2UT54)
- Helicosporidium sp. subsp. Simulium jonesii (Green alga): rpoA (Q2EEW7), rpoB (Q2EEX2), rpoC1 (Q2EEW9), rpoC2 (Q2EEX0)
- Heliobacterium modesticaldum (strain ATCC 51547 / Ice1): rpoA (B0TC85), rpoB (B0TC48), rpoC (B0TC49), rpoZ (B0TGS4)
- Herminiimonas arsenicoxydans: rpoA (A4G9R3), rpoB (A4G9U5), rpoC (A4G9U4), rpoZ (A4G6Y1)
- Herpetosiphon aurantiacus (strain ATCC 23779 / DSM 785 / 114-95): rpoA (A9B437), rpoB (A9B6J3), rpoC (A9B6J1)
- Heteranthelium piliferum (Elymus pilifer): rpoA (P92389)
- Heterosigma akashiwo (Chromophytic alga) (Heterosigma carterae): rpoB (P36440), rpoC1 (P36441)
- Histophilus somni (strain 129Pt) (Haemophilus somnus): rpoA (Q0I137), rpoB (Q0I5B7), rpoC (Q0I5B8), rpoZ (Q0I5L9)
- Histophilus somni (strain 2336) (Haemophilus somnus): rpoB (B0URZ6), rpoC (B0URZ7), rpoZ (B0URZ0)
- Homo sapiens (Human): POLR1A (O95602), POLR1B (Q9H9Y6), POLR2A (P24928), POLR2B (P30876), POLR3A (O14802), POLR3B (Q9NW08), POLRMT (O00411)
- Hordeum bulbosum (Bulbous barley) (Critesion bulbosum): rpoA (Q7H6J2)
- Hordeum jubatum (Foxtail barley) (Critesion jubatum): rpoA (Q7H6J1)
- Hordeum marinum (Seaside barley): rpoA (Q7H6J0)
- Hordeum vulgare (Barley): rpoA (P92392), rpoB (A1E9I1), rpoC1 (A1E9I2), rpoC2 (A1E9I3)
- Huperzia lucidula (Shining clubmoss) (Lycopodium lucidulum): rpoA (Q5SD25), rpoB (Q5SCX8), rpoC1 (Q5SCX9)
- Hydrogenobaculum sp. (strain Y04AAS1): rpoA (B4U772), rpoC (B4U738)
- Hydrogenovibrio crunogenus (strain DSM 25203 / XCL-2) (Thiomicrospira crunogena): rpoA (Q31IV8), rpoB (Q31IY9), rpoC (Q31IY8), rpoZ (Q31DP2)
- Hyperthermus butylicus (strain DSM 5456 / JCM 9403 / PLM1-5): rpo10 (A2BK83), rpo5 (A2BN32)
- Hyphomonas neptunium (strain ATCC 15444): rpoA (Q0BYD8), rpoB (Q0BYA7), rpoC (Q0BYA8), rpoZ (Q0C3U4)
- Idiomarina loihiensis (strain ATCC BAA-735 / DSM 15497 / L2-TR): rpoA (Q5QXV8), rpoB (Q5QWA5), rpoC (Q5QWA4), rpoZ (Q5QYI0)
- Illicium oligandrum (Star anise): rpoA (A6MMX6), rpoB (A6MMT6), rpoC1 (A6MMT5), rpoC2 (A6MMT4)
- Invertebrate iridescent virus 3 (IIV-3) (Mosquito iridescent virus): IIV3-090L (Q196X0), IIV3-009R (Q197F1)
- Invertebrate iridescent virus 6 (IIV-6) (Chilo iridescent virus): IIV6-343L (Q91FI1), IIV6-176R (O55766), IIV6-428L (Q91F97)
- Ipomoea purpurea (Common morning glory) (Pharbitis purpurea): rpoA (A7Y3I1), rpoB (A7Y3B9), rpoC1 (A7Y3B6), rpoC2 (A7Y3B4)
- Jannaschia sp. (strain CCS1): rpoA (Q28US8), rpoB (Q28UX7), rpoC (Q28UX6), rpoZ (Q28V32)
- Janthinobacterium sp. (strain Marseille) (Minibacterium massiliensis): rpoA (A6T3H8), rpoB (A6T3L3), rpoC (A6T3L2), rpoZ (A6SXM0)
- Jasminum nudiflorum (Winter jasmine): rpoA (Q06RA0), rpoB (Q06RD9), rpoC1 (Q06RE0), rpoC2 (Q06RE1)
- Karelsulcia muelleri (strain GWSS) (Sulcia muelleri): rpoB (A8Z5T3), rpoC (A8Z5T2)
- Kineococcus radiotolerans (strain ATCC BAA-149 / DSM 14245 / SRS30216): rpoA (A6W5W5), rpoB (A6W5T0), rpoC (A6W5T1), rpoZ (A6WCB6)
- Klebsiella pneumoniae subsp. pneumoniae (strain ATCC 700721 / MGH 78578): rpoA (A6TEU8), rpoB (A6TGP0), rpoC (A6TGP1), rpoZ (A6TFP8)
- Klebsiella variicola (strain 342) (Klebsiella pneumoniae): rpoB (B5XYF5), rpoZ (B5XTE8)
- Kluyveromyces lactis (strain ATCC 8585 / CBS 2359 / DSM 70799 / NBRC 1267 / NRRL Y-1140 / WM37) (Yeast) (Candida sphaerica): P05472
- Kocuria rhizophila (strain ATCC 9341 / DSM 348 / NBRC 103217 / DC2201): rpoC (B2GIK0)
- Korarchaeum cryptofilum (strain OPF8): rpo11 (B1L7Q7)
- Koribacter versatilis (strain Ellin345): rpoA (Q1IS93), rpoB (Q1IHH4), rpoC (Q1IHH5)
- Kosmotoga olearia (strain ATCC BAA-1733 / DSM 21960 / TBF 19.5.1): rpoB (C5CGD9), rpoZ (C5CGE8)
- Lachnoclostridium phytofermentans (strain ATCC 700394 / DSM 18823 / ISDg) (Clostridium phytofermentans): rpoC (A9KJL3), rpoZ (A9KPG3)
- Lacticaseibacillus casei (strain BL23) (Lactobacillus casei): rpoA (B3WAJ2), rpoB (B3WAM8), rpoC (B3WAM7), rpoY (B3WE10), rpoZ (B3WEX2)
- Lacticaseibacillus paracasei (strain ATCC 334 / BCRC 17002 / CCUG 31169 / CIP 107868 / KCTC 3260 / NRRL B-441) (Lactobacillus paracasei): rpoA (Q035A9), rpoB (Q034X0), rpoC (Q034X1), rpoY (Q039P0), rpoZ (Q038H0)
- Lactiplantibacillus plantarum (strain ATCC BAA-793 / NCIMB 8826 / WCFS1) (Lactobacillus plantarum): rpoA (Q88XW0), rpoB (Q88XZ3), rpoC (Q88XZ2), rpoY (Q88VB0), rpoZ (Q88WL6)
- Lactobacillus acidophilus (strain ATCC 700396 / NCK56 / N2 / NCFM): rpoA (Q5FM65), rpoB (Q5FM97), rpoC (Q5FM96), rpoY (Q5FKT3), rpoZ (Q5FJH3)
- Lactobacillus delbrueckii subsp. bulgaricus (strain ATCC 11842 / DSM 20081 / BCRC 10696 / JCM 1002 / NBRC 13953 / NCIMB 11778 / NCTC 12712 / WDCM 00102 / Lb 14): rpoA (Q1GBJ2), rpoB (Q1GBM5), rpoC (Q1GBM4), rpoY (Q1GAR5), rpoZ (Q1G9H9)
- Lactobacillus delbrueckii subsp. bulgaricus (strain ATCC BAA-365 / Lb-18): rpoA (Q04BY9), rpoB (Q04C22), rpoC (Q04C21), rpoY (Q04B52), rpoZ (Q049N8)
- Lactobacillus gasseri (strain ATCC 33323 / DSM 20243 / BCRC 14619 / CIP 102991 / JCM 1131 / KCTC 3163 / NCIMB 11718 / NCTC 13722 / AM63): rpoA (Q046A0), rpoB (Q046D2), rpoC (Q046D1), rpoY (Q042S0), rpoZ (Q044H2)
- Lactobacillus helveticus (strain DPC 4571): rpoA (A8YXN0), rpoB (A8YXJ8), rpoC (A8YXJ9), rpoY (A8YUQ8), rpoZ (A8YVW4)
- Lactobacillus johnsonii (strain CNCM I-12250 / La1 / NCC 533): rpoA (Q74L64), rpoB (Q74L95), rpoC (Q74L94), rpoY (Q74JW3), rpoZ (Q74IM7)
- Lactococcus lactis subsp. cremoris (strain MG1363): rpoA (A2RNM7), rpoB (A2RML9), rpoC (A2RML8), rpoY (A2RI17), rpoZ (A2RN34)
- Lactococcus lactis subsp. cremoris (strain SK11): rpoA (Q02W51), rpoB (Q02X59), rpoC (Q02X60), rpoZ (Q02WP2)
- Lactococcus lactis subsp. lactis (strain IL1403) (Streptococcus lactis): rpoA (Q9CDY3), rpoB (Q9CEN6), rpoC (Q9CEN7), rpoY (Q9CIR5), rpoZ (Q9CEE4)
- Lactuca sativa (Garden lettuce): rpoA (Q332U5), rpoB (Q56P13), rpoC1 (Q56P12), rpoC2 (Q56P11)
- Laribacter hongkongensis (strain HLHK9): rpoA (C1DAU3), rpoZ (C1DC35)
- Latilactobacillus sakei subsp. sakei (strain 23K) (Lactobacillus sakei subsp. sakei): rpoA (Q38UT7), rpoB (Q38UQ2), rpoC (Q38UQ3), rpoY (Q38WN9), rpoZ (Q38XT9)
- Lawsonia intracellularis (strain PHE/MN1-00): rpoA (Q1MPP1), rpoB (Q1MPW8), rpoC (Q1MPW9)
- Legionella pneumophila: rpoB (O86094)
- Legionella pneumophila (strain Corby): rpoA (A5IHP1), rpoB (A5IHS1), rpoC (A5IHS0), rpoZ (A5IDJ2)
- Legionella pneumophila (strain Lens): rpoA (Q5WZI7), rpoB (Q5WZL9), rpoC (Q5WZL8), rpoZ (Q5WV31)
- Legionella pneumophila (strain Paris): rpoA (Q5X834), rpoB (Q5X866), rpoC (Q5X865), rpoZ (Q5X3P3)
- Legionella pneumophila subsp. pneumophila (strain Philadelphia 1 / ATCC 33152 / DSM 7513): rpoA (Q5ZYL8), rpoB (Q5ZYQ0), rpoC (Q5ZYP9)
- Leifsonia xyli subsp. xyli (strain CTCB07): rpoA (Q6AD21), rpoB (Q6ACX5), rpoC (Q6ACX6), rpoZ (Q6AF81)
- Lemna minor (Common duckweed): rpoB (A9L988), rpoC1 (A9L987), rpoC2 (A9L986)
- Lepidium virginicum (Virginia pepperweed): rpoA (A4QLD8), rpoB (A4QL98), rpoC1 (A4QL97), rpoC2 (A4QL96)
- Leptospira biflexa: rpoB (Q9KK59)
- Leptospira biflexa serovar Patoc (strain Patoc 1 / ATCC 23582 / Paris): rpoA (B0SSF2), rpoB (B0SSI4), rpoC (B0SSI3)
- Leptospira biflexa serovar Patoc (strain Patoc 1 / Ames): rpoA (B0SA20), rpoB (B0SAG1), rpoC (B0SAG0)
- Leptospira borgpetersenii serovar Hardjo-bovis (strain JB197): rpoA (Q04PW5), rpoB (Q04QI9), rpoC (Q04QJ0)
- Leptospira borgpetersenii serovar Hardjo-bovis (strain L550): rpoA1 (Q055B7), rpoB (Q054E2), rpoC (Q054E1)
- Leptospira interrogans serogroup Icterohaemorrhagiae serovar Lai (strain 56601): rpoA (Q9XD09), rpoB (Q8F0S2), rpoC (Q8F0S3)
- Leptospira interrogans serogroup Icterohaemorrhagiae serovar copenhageni (strain Fiocruz L1-130): rpoA (Q72NI8), rpoB (Q72UA8), rpoC (Q72UA7)
- Leptothrix cholodnii (strain ATCC 51168 / LMG 8142 / SP-6) (Leptothrix discophora (strain SP-6)): rpoA (B1Y7M9), rpoC (B1Y7H2), rpoZ (B1Y0M2)
- Leuconostoc citreum (strain KM20): rpoB (B1MVW8), rpoC (B1MVW7)
- Leuconostoc mesenteroides subsp. mesenteroides (strain ATCC 8293 / DSM 20343 / BCRC 11652 / CCM 1803 / JCM 6124 / NCDO 523 / NBRC 100496 / NCIMB 8023 / NCTC 12954 / NRRL B-1118 / 37Y): rpoA (Q03ZM0), rpoB (Q03V60), rpoC (P94892), rpoY (Q03VQ8)
- Leuconostoc pseudomesenteroides: rpoC (P94899)
- Levilactobacillus brevis (strain ATCC 367 / BCRC 12310 / CIP 105137 / JCM 1170 / LMG 11437 / NCIMB 947 / NCTC 947) (Lactobacillus brevis): rpoA (Q03PY3), rpoB (Q03PU9), rpoC (Q03PV0), rpoY (Q03QL1), rpoZ (Q03RS0)
- Liberibacter africanus (Citrus greening disease) (Liberobacter africanum): rpoB (P41187)
- Liberibacter asiaticus (Citrus greening disease) (Liberobacter asiaticum): rpoB (P36251)
- Ligilactobacillus salivarius (strain UCC118) (Lactobacillus salivarius): rpoA (Q1WSB6), rpoB (Q1WVA5), rpoC (Q1WVA4), rpoZ (Q1WUB4)
- Limosilactobacillus fermentum (strain NBRC 3956 / LMG 18251) (Lactobacillus fermentum): rpoC (B2GDX6), rpoZ (B2GD58)
- Limosilactobacillus reuteri (strain DSM 20016) (Lactobacillus reuteri): rpoA (A5VLH9), rpoB (A5VLL4), rpoC (A5VLL3), rpoY (A5VJ69), rpoZ (A5VKQ8)
- Limosilactobacillus reuteri subsp. reuteri (strain JCM 1112) (Lactobacillus reuteri): rpoA (B2G8V2), rpoC (B2G8Y5), rpoY (B2G6N9), rpoZ (B2G842)
- Liriodendron tulipifera (Tuliptree) (Tulip poplar): rpoA (Q0G9I7), rpoB (Q0G9M7), rpoC1 (Q0G9M8), rpoC2 (Q0G9M9)
- Listeria grayi (Listeria murrayi): rpoC (P77882)
- Listeria innocua serovar 6a (strain ATCC BAA-680 / CLIP 11262): rpoA (P66700), rpoB (Q92F22), rpoC (P77879), rpoY (Q7AP11), rpoZ (Q92AI2)
- Listeria monocytogenes serotype 4a (strain HCC23): rpoA (B8DB34), rpoB (B8DEY8), rpoY (B8DEA7), rpoZ (B8DDS6)
- Listeria monocytogenes serotype 4b (strain CLIP80459): rpoA (C1KZF5), rpoB (C1KYJ3), rpoY (C1L1U9), rpoZ (C1KWC5)
- Listeria monocytogenes serotype 4b (strain F2365): rpoA (Q71WH2), rpoB (Q724F0), rpoC (Q724E9), rpoY (Q721D8), rpoZ (Q71YJ0)
- Listeria monocytogenes serovar 1/2a (strain ATCC BAA-679 / EGD-e): rpoA (P66699), rpoB (Q9RLT9), rpoC (Q8YA96), rpoY (Q92CZ4), rpoZ (Q8Y673)
- Listeria welshimeri serovar 6b (strain ATCC 35897 / DSM 20650 / CCUG 15529 / CIP 8149 / NCTC 11857 / SLCC 5334 / V8): rpoA (A0ALU2), rpoB (A0AF63), rpoC (A0AF64), rpoY (A0AHE8), rpoZ (A0AJT1)
- Lobularia maritima (Sweet alyssum) (Alyssum maritimum): rpoA (A4QLM6), rpoB (A4QLI6), rpoC1 (A4QLI5), rpoC2 (A4QLI4)
- Lolium perenne (Perennial ryegrass): rpoA (A8Y9B8), rpoB (A8Y9G0), rpoC1 (A8Y9G1), rpoC2 (A8Y9G2)
- Lotus japonicus (Lotus corniculatus var. japonicus): rpoA (Q9BBQ4), rpoB (Q9BBS9), rpoC1 (Q9BBS8), rpoC2 (Q9BBS7)
- Lysinibacillus sphaericus (strain C3-41): rpoB (B1HMZ6), rpoC (B1HMZ5), rpoY (B1HPQ8), rpoZ (B1HQE0)
- Macrococcoides caseolyticum (strain JCSC5402) (Macrococcus caseolyticus): rpoA (B9E9L7), rpoB (B9E8Q5)
- Magnetococcus marinus (strain ATCC BAA-1437 / JCM 17883 / MC-1): rpoA (A0L5Z8), rpoB (A0L5W6), rpoC (A0L5W7), rpoZ (A0L486)
- Malacoplasma penetrans (strain HF-2) (Mycoplasma penetrans): rpoA (Q8EUD7), rpoB (Q8EWX1), rpoC (Q8EWX0)
- Manihot esculenta (Cassava) (Jatropha manihot): rpoC1 (B1NWE1), rpoC2 (B1NWE0)
- Mannheimia succiniciproducens (strain KCTC 0769BP / MBEL55E): rpoA (Q65QY0), rpoB (Q65W41), rpoC (Q65W40), rpoZ (Q65RR6)
- Marchantia polymorpha (Common liverwort) (Marchantia aquatica): rpoA (P06270), rpoB (P06272), rpoC1 (P06273), rpoC2 (P06274)
- Maricaulis maris (strain MCS10) (Caulobacter maris): rpoA (Q0ANS4), rpoB (Q0ANP3), rpoC (Q0ANP4), rpoZ (Q0APB9)
- Maridesulfovibrio salexigens (strain ATCC 14822 / DSM 2638 / NCIMB 8403 / VKM B-1763) (Desulfovibrio salexigens): rpoA (C6C1B1), rpoB (C6C179), rpoZ (C6BYN6)
- Marinobacter nauticus (strain ATCC 700491 / DSM 11845 / VT8) (Marinobacter aquaeolei): rpoA (A1TYM2), rpoB (A1TYJ0), rpoC (A1TYJ1), rpoZ (A1TYB4)
- Marinomonas sp. (strain MWYL1): rpoB (A6W399), rpoC (A6W398), rpoZ (A6W3K1)
- Marsilea quadrifolia (European water clover): rpoA (Q9BBN0)
- Mesomycoplasma hyopneumoniae (strain 232) (Mycoplasma hyopneumoniae): rpoA (Q601I9), rpoB (Q5ZZS1), rpoC (Q5ZZS2)
- Mesomycoplasma hyopneumoniae (strain 7448) (Mycoplasma hyopneumoniae): rpoA (Q4A8J7), rpoB (Q4A7A9), rpoC (Q4A7B0)
- Mesomycoplasma hyopneumoniae (strain J / ATCC 25934 / NCTC 10110) (Mycoplasma hyopneumoniae): rpoA (Q4AAG6), rpoB (Q4A969), rpoC (Q4A970)
- Mesoplasma florum (strain ATCC 33453 / NBRC 100688 / NCTC 11704 / L1) (Acholeplasma florum): rpoA (Q6F1W7), rpoB (Q6F0L7), rpoC (Q6F0L8)
- Mesorhizobium japonicum (strain LMG 29417 / CECT 9101 / MAFF 303099) (Mesorhizobium loti (strain MAFF 303099)): rpoA (Q98N33), rpoB (Q98N66), rpoC (Q98N65), rpoZ (Q985B3)
- Mesostigma viride (Green alga): rpoA (Q9MUV0), rpoB (Q9MUS5), rpoC1 (Q9MUS6), rpoC2 (Q9MUS7), rpoZ (Q9MUL7)
- Metallosphaera sedula (strain ATCC 51363 / DSM 5348 / JCM 9185 / NBRC 15509 / TH2): rpo10 (A4YIM8), rpo11 (A4YHV0), rpo1C (A4YCR0), rpo5 (A4YCQ7)
- Metamycoplasma arthritidis (strain 158L3-1) (Mycoplasma arthritidis): rpoC (B3PM77)
- Methanobrevibacter smithii (strain ATCC 35061 / DSM 861 / OCM 144 / PS): rpo3 (A5UN55)
- Methanocaldococcus jannaschii (strain ATCC 43067 / DSM 2661 / JAL-1 / JCM 10045 / NBRC 100440) (Methanococcus jannaschii): rpo10 (Q57649), rpo11 (Q57832), rpo12 (P59283), rpo1C (Q58446), rpo1N (Q58445), rpo2C (Q60181), rpo2N (Q58444), rpo3 (Q57648), rpo4 (Q60351), rpo5 (Q58443), rpo6 (Q57650), rpo7 (Q57840), rpoI (Q58785)
- Methanocella arvoryzae (strain DSM 22066 / NBRC 105507 / MRE50): rpo10 (Q0W8C7), rpo11 (Q0W8P1), rpo12 (Q0W2Y5)
- Methanococcoides burtonii (strain DSM 6242 / NBRC 107633 / OCM 468 / ACE-M): rpo10 (Q12TI4), rpo11 (Q12W27), rpo12 (Q12ZB4), rpo5 (Q12WS3)
- Methanococcus aeolicus (strain ATCC BAA-1280 / DSM 17508 / OCM 812 / Nankai-3): rpo1C (A6UV49), rpo5 (A6UV53)
